Carbon
Mus musculus, Comparative Toxicogenomics Database, MeSH D002244

Carbon analog results in increased expression of mRNA:
- Apex1, Ogg1 (PMID 24792328)

Interactions in context:
- NCF1 gene mutant form inhibits the reaction [Carbon analog results in increased expression of OGG1 mRNA] (PMID 24792328)
- NCF1 protein results in increased susceptibility to Carbon analog (PMID 24792328)
